One subsystem of OptFlux repository model iAbaylyiV4, a genome-scale metabolic model of Acinetobacter baylyi ADP1: 1 reaction and 1 gene.
The model file names no subsystems; reactions are grouped by the subsystem or pathway that their identifiers have in BiGG, VMH, KEGG or MetaCyc, so a group may be only a fragment of its pathway.

1. threonine dehydratase
   l-threonine => nh4+ + 2-oxobutanoate  (cytosol)
   Genes: ilvA

Subsystem: L-threonine degradation V